Pathway: ADP-L-glycero-beta-D-manno-heptose biosynthesis
Organism: Rhodopseudomonas palustris (strain ATCC BAA-98 / CGA009)

Class: Nucleotide-sugar biosynthesis

Sub-pathway: ADP-L-glycero-beta-D-manno-heptose from D-glycero-beta-D-manno-heptose 7-phosphate
Step 1 of 4: Bifunctional protein HldE, gene hldE (RPA3984), UniProt Q6N2R5, EC 2.7.1.167, 2.7.7.70
  D-glycero-beta-D-manno-heptose 7-phosphate + ATP = D-glycero-beta-D-manno-heptose 1,7-bisphosphate + ADP + H(+) [RHEA:27473]
  D-glycero-beta-D-manno-heptose 1-phosphate + ATP + H(+) = ADP-D-glycero-beta-D-manno-heptose + diphosphate [RHEA:27465]
  Function: Catalyzes the phosphorylation of D-glycero-D-manno-heptose 7-phosphate at the C-1 position to selectively form D-glycero-beta-D-manno-heptose-1,7-bisphosphate.
  Function: Catalyzes the ADP transfer from ATP to D-glycero-beta-D-manno-heptose 1-phosphate, yielding ADP-D-glycero-beta-D-manno-heptose.
  Evidence for the pathway: by sequence model
Step 2 of 4: D-glycero-beta-D-manno-heptose-1,7-bisphosphate 7-phosphatase, gene gmhB (RPA3988), UniProt Q6N2R1, EC 3.1.3.82
  D-glycero-beta-D-manno-heptose 1,7-bisphosphate + H2O = D-glycero-beta-D-manno-heptose 1-phosphate + phosphate [RHEA:28518] PMID:25848029
  Cofactors: Mg(2+)
  Location: Cytoplasm
  Function: Converts the D-glycero-beta-D-manno-heptose 1,7-bisphosphate (beta-HBP) intermediate into D-glycero-beta-D-manno-heptose 1-phosphate by removing the phosphate group at the C-7 position. Also catalyzes the dephosphorylation of D-glycero-alpha-D-manno-heptose 1,7-bisphosphate in vitro.
  Evidence for the pathway: curator inference (PMID:25848029)
Step 3 of 4: Bifunctional protein HldE, gene hldE (RPA3984), UniProt Q6N2R5, EC 2.7.1.167, 2.7.7.70
  D-glycero-beta-D-manno-heptose 7-phosphate + ATP = D-glycero-beta-D-manno-heptose 1,7-bisphosphate + ADP + H(+) [RHEA:27473]
  D-glycero-beta-D-manno-heptose 1-phosphate + ATP + H(+) = ADP-D-glycero-beta-D-manno-heptose + diphosphate [RHEA:27465]
  Function: Catalyzes the phosphorylation of D-glycero-D-manno-heptose 7-phosphate at the C-1 position to selectively form D-glycero-beta-D-manno-heptose-1,7-bisphosphate.
  Function: Catalyzes the ADP transfer from ATP to D-glycero-beta-D-manno-heptose 1-phosphate, yielding ADP-D-glycero-beta-D-manno-heptose.
  Evidence for the pathway: by sequence model
